Complex: PRSS1 complex
Species: Homo sapiens
Database: CORUM
Description: In a study, four molecular forms of PRSS1 (26, 25, 24, and 23 kDa) were purified from the serum-free conditioned medium of STKM-1 cells. The 26 kDa protein represented a two-chain form of PRSS1 (trypsinogen 1), generated by proteolytic cleavage of trypsinogen 1, while the 24 kDa protein corresponded to the single-chain form of PRSS1.
Functions: proteolysis
Drugs: Using plasma antitrypsin activity experiments in rats, it was shown that camostat inhibits the activity of the PRSS1 complex (PMID: 7629790). Using enzyme activity experiments with PRSS1 from bovine, it was shown that nafamostat inhibits the activity of the PRSS1 complex (PMID: 6271224).
Cell line: STKM-1 cells
Purification: affinity chromatography technology; molecular sieving
Reference: PMID 7945238

Subunits (1):
- PRSS1 (serine protease 1): Serine protease 1
